Reaction: 2'-deoxy-2'-fluoro-NAD+ + Acetyl-protein <-> Nicotinamide + Protein + O-Acetyl-ADP-ribose (SABIO-RK)

Homo sapiens: In linear amides (EC 3.5.1), SIRT2 (Q8IXJ6). Source: Mechanism of nicotinamide inhibition and transglycosidation by Sir2 histone/protein deacetylases (PMID 14522996).
  Acetyl-protein + 2'-deoxy-2'-fluoro-NAD+ => O-Acetyl-ADP-ribose + Nicotinamide + Protein; rate law Michaelis-Menten; pH 7.3, 37 °C; kcat 0.002 ± 0.0001 s^-1, concentration(2'-deoxy-2'-fluoro-NAD+) 0.00191 M, concentration(Acetyl-protein) 0.0003 M, concentration(Nicotinamide) 5e-05 to 0.002 M
Saccharomyces cerevisiae: In linear amides (EC 3.5.1).
  2'-deoxy-2'-fluoro-NAD+ + Acetyl-protein => O-Acetyl-ADP-ribose + Nicotinamide + Protein; rate law Michaelis-Menten; pH 7.3, 37 °C; concentration(Nicotinamide) 5e-05 M, concentration(Acetyl-protein) 0.0003 M, concentration(2'-deoxy-2'-fluoro-NAD+) 0.0008 M, kcat 0.00023 ± 1e-05 s^-1
Saccharomyces cerevisiae: In linear amides (EC 3.5.1), HST2 (P53686). Source: Mechanism of nicotinamide inhibition and transglycosidation by Sir2 histone/protein deacetylases (PMID 14522996).
  Acetyl-protein + 2'-deoxy-2'-fluoro-NAD+ => Nicotinamide + O-Acetyl-ADP-ribose + Protein; rate law Inhibition; pH 7.5, 37 °C; concentration(Acetyl-protein) 0.0003 M, Ki(2'-deoxy-2'-fluoro-NAD+) 0.00059 ± 0.00016 M
  2'-deoxy-2'-fluoro-NAD+ + Acetyl-protein => O-Acetyl-ADP-ribose + Nicotinamide + Protein; rate law Michaelis-Menten; pH 7.3, 37 °C; concentration(2'-deoxy-2'-fluoro-NAD+) 0.00191 M, concentration(Nicotinamide) 5e-05 to 0.002 M, concentration(Acetyl-protein) 0.0003 M, kcat 0.016 ± 0.004 s^-1